Organism: Streptomyces coelicolor (strain ATCC BAA-471 / A3(2) / M145)

Sub-pathway: sulfite from sulfate
Member: Adenosine 5'-phosphosulfate reductase, gene cysH (SCO6100), UniProt Q9ADG3, EC 1.8.4.10
  [thioredoxin]-disulfide + sulfite + AMP + 2 H(+) = adenosine 5'-phosphosulfate + [thioredoxin]-dithiol [RHEA:21976]
  Cofactors: [4Fe-4S] cluster
  Location: Cytoplasm
  Function: Catalyzes the formation of sulfite from adenosine 5'-phosphosulfate (APS) using thioredoxin as an electron donor.
  Evidence for the pathway: by sequence model

Pathway: hydrogen sulfide biosynthesis (sulfur metabolism) in Streptomyces coelicolor (strain ATCC BAA-471 / A3(2) / M145).
